paraoxon degradation

Organisms with evidence: Sphingobium fuliginis
Source: MetaCyc

Reactions in order:
1. paraoxon + H2O => diethylphosphate + 4-nitrophenol + 2 H+ (EC 3.1.8.1; RXN-8746)
   enzyme: paraoxon hydrolase [Sulfolobus solfataricus], encoded by are (B5BLW5); inhibited by diisopropyl fluorophosphate (irreversible), Hg2+
   enzyme: paraoxon hydrolase [Sphingobium fuliginis], encoded by opd (P0A433); located in membrane

Genes (2): are, opd

Identifier: PWY-5490
Pathway class: Aromatic Compound Degradation
Expected taxonomic range: Archaea; Bacteria
References: PMID 17021221, 8867149

Summary:
General Background

Organophosphate pesticides such as parathion and methyl parathion have been used extensively as insecticides, fungicides, and herbicides. These compounds, being potent cholinesterase inhibitors (see EC 3.1.1.7 and 3.1.1.8 for cholinesterases), are extremely toxic to most animals including humans (in which LD50 is 5 to 10 mg/kg), and may cause death by inducing respiratory failure. Under aerobic conditions, parathion is activated by oxidative desulfuration to the oxygen analog paraoxon [Spencer80], which has a potent anticholinesterase effect and is more toxic than the parent chemical [PMID 8867149].

About This Pathway

The enzymes of the aryldialkylphosphatase family (EC 3.1.8.1) generally have broad substrate specificity, and are capable of accepting many different organophosphate substrates. For more information about this pathway, please see parathion degradation, as the same enzymes catalyze the degradation of paraoxon.

It should be mentioned that the Keasling lab has constructed a genetically engineered Pseudomonas putida strain that can fully mineralize paraoxon [PMID 17021221]. This organism contains the Sphingobium fuliginis opd gene encoding organophosphate acid anhydrase, the Pseudomonas sp. ENV2030 genes encoding the degradation of 4-nitrophenol (see 4-nitrophenol degradation I), the Delftia acidovorans pdeA gene encoding diethylphosphate phosphodiesterase, and a constitutively expressed phoA gene from Pseudomonas aeruginosa, encoding alkaline phosphatase.
